Organism: Bradyrhizobium japonicum USDA 110
Source: RegPrecise 3
Regulator type: Transcription factor
Regulation mode: repressor (activator)
Size: 33 genes in 21 operons
Method: comparative genomics reconstruction; positions are relative to the first gene's start codon

Regulated operons:
- ccoN-ccoO-ccoQ-ccoP. Site: ATCTTGATTTCAATCAATTC at -73 (score 4.8). Genes: ccoN (blr2763): Cytochrome c oxidase subunit CcoN (EC 1.9.3.1); ccoO (blr2764): Cytochrome c oxidase subunit CcoO (EC 1.9.3.1); ccoQ (bsr2765): Cytochrome c oxidase subunit CcoQ (EC 1.9.3.1); ccoP (blr2766): Cytochrome c oxidase subunit CcoP (EC 1.9.3.1).
- hspC2. Site: AATTTGAGACAAATCAAGGA at -85 (score 4.8). Genes: hspC2 (blr7961): Small heat shock protein.
- hspC2. Site: GGCTTGAGCAAAATCAAATT at -89 (score 4.9). Genes: hspC2 (blr4637): Small heat shock protein.
- attK. Site: CGATTGACCTGTCTCAAAGT at -123 (score 4.8). Genes: attK (bll3998): Succinate-semialdehyde dehydrogenase [NAD] (EC 1.2.1.24); Succinate-semialdehyde dehydrogenase [NADP+] (EC 1.2.1.16).
- ccoG-ccoH-ccoI-ccoS. Site: CGTTTGAGCTGGATCAACGG at -74 (score 5.3). Genes: ccoG (blr2767): Type cbb3 cytochrome oxidase biogenesis protein CcoG, involved in Cu oxidation; ccoH (blr2768): Type cbb3 cytochrome oxidase biogenesis protein CcoH; ccoI (blr2769): Type cbb3 cytochrome oxidase biogenesis protein CcoI; Copper-translocating P-type ATPase (EC 3.6.3.4); ccoS (bsr2770): Type cbb3 cytochrome oxidase biogenesis protein CcoS, involved in heme b insertion.
- adhP-COG2187. Site: GCATTGAGGGAGGTCAAGGA at -81 (score 4.7). Genes: adhP (blr6070): Predicted alcohol dehydrogenase (EC 1.1.1.1), zinc containing; COG2187 (blr6071): Predicted kinase.
- blr6062. Site: CGGTTGACCCAGATCAATTC at -75 (score 5.3). Genes: blr6062: Putative cytochrome C6 precursor.
- aadR. Site: GAATTGATCTGGGTCAACCG at -103 (score 5.3). Genes: aadR (bll6061): Nitrogen fixation and oxygen response transcriptional regulator AadR, Crp family.
- napE-napD-napA-napB-napC. Site: GGATTGATCCAGATCAACGC at -104 (score 5.5). Genes: napE (bsr7036): Periplasmic nitrate reductase component NapE; napD (blr7037): Periplasmic nitrate reductase component NapD; napA (blr7038): Periplasmic nitrate reductase precursor (EC 1.7.99.4); napB (blr7039): Nitrate reductase cytochrome c550-type subunit; napC (blr7040): Cytochrome c-type protein NapC.
- adhA. Site: GGTTTGACTCCAATCAAGGG at -72 (score 4.9). Genes: adhA (bll5655): Alcohol dehydrogenase (EC 1.1.1.1), zinc containing.
- ompW. Site: GATTTGATCGGCGTCAAATC at -63 (score 5). Genes: ompW (blr1311): Outer membrane protein W precursor.
- ompW. Site: TATTTGATTGGTATCAAATC at -231 (score 4.8). Genes: ompW (bll1766): Outer membrane protein W precursor.
- ppsA. Site: AGGTTGACCTGCCTCAAGGC at -50 (score 4.9). Genes: ppsA (blr4655): Phosphoenolpyruvate synthase (EC 2.7.9.2).
- nosR. Site: AGCTTGATCCAGCGCAAACA at -134 (score 4.9). Genes: nosR (blr0314): Nitrous oxide reductase maturation protein NosR.
- blr3521. Site: GCCTTGATTTGGCTCATACG at -76 (score 4.6). Genes: blr3521: Lipocalin-related protein and Bos/Can/Equ allergen.
- bll2758. Sites: CGATTGAGCCAAGTCAAGGC at -50 (score 5); AGCATGATCGAGGTCAGTTC at -3 (score 4). Genes: bll2758: Predicted transcriptional regulator, two-component, OmpR family.
- phbC. Sites: GGTTTGACTCAGGTCAAGCG at -149 (score 5.2); GATTTGATGCAGCTCAACAC at -84 (score 4.7). Genes: phbC (bll6073): Polyhydroxyalkanoic acid synthase.
- nirK-nirV. Site: AGCTTGTTGCAGCGCAAACA at -77 (score 4). Genes: nirK (blr7089): Copper-containing nitrite reductase (EC 1.7.2.1); nirV (blr7090): Nitrite reductase accessory protein NirV.
- hemA. Site: TCTTTGATCGGGATCAAGTT at -150 (score 5.4). Genes: hemA (bll1200): 5-aminolevulinate synthase (EC 2.3.1.37).
- hemN. Site: ACTTTGCGCGAGCGCAAGGT at -105 (score 3.8). Genes: hemN (bll7086): Coproporphyrinogen III oxidase, oxygen-independent (EC 1.3.99.22).
- bsr3073. Sites: TCATTGACGCGGATCAATTG at -104 (score 5.2); GATTTGTCCGGGATCAATGA at -41 (score 4.5). Genes: bsr3073: Conserved hypothetical protein.

Regulon: FnrN/FixK/AadR regulon
Biological process: Oxidative stress response; Nitrogen fixation
Effector: Oxygen
Regulator family: CRP
Regulator locus tag: bll2757, bll7696, bll2109, bll3466, bll6061
Regulog: FnrN/FixK/AadR - Rhizobiales
